Organism: Homo sapiens

Regulation collected from pathway and interaction resources:
- Binding partners, no direction known: DDX24 [HPRD, SPIKE; PMID 16169070]; SEPHS1 [HPRD, SPIKE; PMID 16169070]

Intercellular roles and location: intracellular

Target: SPACA9
Identifier: Q96E40
Protein name: Sperm acrosome-associated protein 9